Organism: Homo sapiens

Complexes listed under this subunit:
1. [this subunit] x6 [PDB; PDB:4q2n]

Subunit: PATJ